Relations of Homo sapiens MIR519A1 in Comparative Toxicogenomics Database, through Pathway Commons

MIR519A1 is affected by Arsenic [PMID 25304211]; benzo[a]pyrene [PMID 27901495].